The Mycobacterial Porin (MBP) Family (TC 1.B.24)
================================================

Transporter Classification Database family. Class 1: Channels/Pores; subclass 1.B: β-Barrel Porins. Superfamily: Outer Membrane Pore-forming Protein II (OMPP-II) Superfamily.

Mycobacteria are acid-fast, high G+C, Gram-positive bacteria that have outer mycolic acid-containing membranes, the thickest outer membrane known for bacteria. These membranes serve as an effective permeability barrier but contain porins that serve functions analogous to those observed for Gram-negative bacteria. A 100 kDa protein complex from the outer membrane of Mycobacterium smegmatis has been purified and shown to form cation-selective channels in reconstituted planar lipid bilayers. MspA when expressed in M. tuberculosis increased growth, glucose uptake and sensitivity to many antibiotics (β lactams, isoniazid, streptomycin and ethambutol) as well as to hydrophobic dyes. MspA also increases susceptibility to copper ion toxicity (Speer et al. 2013). It is therefore appears to be nonselective (Mailaender et al., 2004). An identical porin was isolated from Tsukamurella inchonensis (Dörner et al., 2004).

The mspA gene encodes a 211 residue protein with an N-terminal 27 amino acyl residue signal sequence and a 184 residue mature protein (MW = 20 kDa) following the cleavage site. The octomeric porin could be dissociated to inactive monomers by boiling in 80% dimethyl sulfoxide. The membrane boundaries of MspA are defined by aromatic girdles as in porins of Gram-negative bacteria. Loops and a 3.4 nm long part of the rim domain are embedded in the outer membrane. The 3-d structure is known (PDB#1UUN). It is a β-barrel with N- and C-termini of their single hairpins on the outside, and their chains run in an anti-clockwise direction around the central pore. Both of these characteristics are opposite in most gram-negative bacterial β-barrels (Remmert et al., 2010).

The projection structure of MspA has been determined at 17 Å resolution. It forms a cone-like complex with a single central pore of 10 nm in length. This pore is 2.5 x the length of a typical Gram-negative porin channel. This correlates with the greater thickness of the mycobacterial outer membrane, due to the greater length of the mycolic acids as compared with phospholipids (Niederweis, 2003). The channel consists of two hydrophobic β-barrels of 3.7 nm in length and a more hydrophilic globular rim domain (Mahfoud et al., 2006). Thus, its structure differs from those of the trimeric porins found in Gram-negative bacteria (Engelhardt et al., 2002).

The structure of MspA from M. smegmatis has been solved by x-ray analysis (Faller et al., 2004). It has a homooctomeric goblet-like conformation with a single central channel. It contains two consecutive β-barrels with non-polar outer surfaces that form a ribbon around the porin. Passing DNA with a series of double-stranded sections through MspA provides proof of principle of a simple DNA sequencing method using a nanopore (Derrington et al., 2010).

Expression of the mspA gene in E. coli yielded the MspA monomer as well as the channel-forming 100 kDa protein complex. From the molecular weight of the monomer, the 100 kDa protein could be a homopentamer. No homologues could be identified in slow growing Mycobacteria such as M. tuberculosis and M. leprae. However, by hybridization, the genomes of M. fortuitum and M. chelonae, other fast growing Mycobacteria, seemed to include homologues. Based on CD and FT-IR spectra, MspA is composed primarily of β-strands (M. Niederweis, personal communication).

The M. smegmatis genome encodes four paralogues, MspA, MspB, MspC and MspD where MspB (215 aas) and MspC (215 aas) as well as MspD (207 aas) are 93%, ≥98%, and 82% identical to MsbA, respectively. All three exhibit similiar physical and electrophysiological ion conducting properties. However, MspA provides the main hydrophilic pathway through the outer membrane. An mspA deletion mutant shows 4-10-fold reduction in the rates of permeability towards hydrophilic molecules such as glucose and cephaloridine (Stahl et al., 2001). Loss of MspC in addition to MspA resulted in a further 5x drop in porin activity (Bender et al., 2005). Thus, outer membrane porin permeability is a rate limiting step for glucose entry in this Mycobacterial species.

MspA of Mycobacterium smegmatis is used for DNA sequencing. The octameric MspA pore can be isolated from M. smegmatis in milligram quantities, is extremely stable against denaturation and rapidly inserts into lipid membranes. MspA pores composed of different Msp subunits are formed in M. smegmatis, and hetero-oligomers of different Msp monomers exhibit functional heterogeneity. All four msp genes were deleted from the M. smegmatis genome after insertion of an inducible porin gene from M. tuberculosis (Pavlenok and Niederweis 2016). In the msp quadruple mutant, no Msp porins were detected, and mutant MspA proteins could be produced at normal levels. Lipid bilayer experiments demonstrated that some MspA mutant proteins formed functional channels.

The generalized transport reaction catalyzed by MspA is:

Small molecule (out) ⇋ small molecule (in)